Reaction: 1,4-alpha-D-Glucan = Cyclomaltodextrin + H2O
Not balanced or not checked.
Compounds:
- 1,4-alpha-D-Glucan (MNXM727753; keggG:G10495)
- Cyclomaltodextrin (MNXM736941; keggG:G10546)
- H2O (WATER; mnx:WATER), H2O, charge 0, SMILES [H]O[H]

The same reaction in each source database:
- KEGG: Cyclomaltodextrin + H2O <=> 1,4-alpha-D-Glucan

Names: cyclomaltodextrinase
EC numbers: 3.2.1.54 (cyclomaltodextrinase)
Source identifiers: KEGG R06160
MetaNetX MNXR148023
